Organism: Mus musculus
Assembly: Heterodimer

Components:
Rxra (Retinoic acid receptor RXR-alpha, UniProt P28700), 1 copy
Thrb (Thyroid hormone receptor beta, UniProt P37242), 1 copy

Ligands: triiodothyronine (CHEBI:28774); L-thyroxine (CHEBI:18332)
Evidence: biological system reconstruction evidence based on orthology evidence used in manual assertion (ECO:0005544)
References: PMID 7746322, PMID 21804933

Complex: RXRalpha-TRbeta nuclear hormone receptor complex
Complex Portal accession: CPX-710
Also called: NR2B1-NR1A2 complex; Thyroid hormone receptor complex

Member of the nuclear receptor family of ligand-regulated transcription factor complexes controlling the expression of numerous genes with a role in cellular differentiation, proliferation and apoptosis. Thyroid hormone receptors (TRs) regulate gene expression in response to thyroid hormone, predominantly triiodothyronine, T3. Thyroid hormones are essential for early development and also for metabolic balance. The 9-cis retinoic acid receptor (retinoid X receptor, RXR) is an important member of the nuclear receptor family because it forms heterodimers with many other receptors, including the all-trans retinoic acid receptor (RAR). Receptors bind to T3 response elements (TREs) via their DNA-binding domains (DBD) and contain a C-terminal ligand-binding domain (LBD) that binds the hormone. Both Thrb isoforms contribute to T3 feedback on thyrotropin-releasing hormone (TRH), with Thrb1 having a more important role in the activation of TRH transcription. Unliganded receptor generally represses basal transcription. Rxra-Thrb is a non-permissive receptor that cannot be activated by an RXR agonist but only by an agonist of the dominant partner receptor, Thrb. Binding of Thrb induces a conformation changes which allosterically silences RXR. Upon ligand binding, the LBD undergoes a conformational change that results in the release of corepressors, the recruitment of coactivators, and the activation of transcription.

Properties: All RXR heterodimers cooperatively bind response elements composed of two hexameric half-sites arranged in a direct repeat configuration with characteristic inter-half-site spacings of 1-5 base-pairs (known as DR1-DR5, respectively), giving the complex specificity for a 12-mer motif. DR motifs are asymmetric and can be read in one direction only. RXR-TR complexes preferentially bind DR4 and may also bind to inverted repeats. RXR and partner nuclear receptors first dimerize, then bind to the DNA which involves polar functional groups in the minor grooves of DNA, as well as a well-ordered hydration spine associating with the DNA structure. A minor groove compression at the protein-protein junction is also electrostatically favorable. DR4 DNA accommodates the RXR-TR DBD heterodimer as B-form DNA without significant distortion. The four intervening base pairs in the DNA response element place the centers of the hexameric repeats ten base pairs apart, nearly one full turn of the DNA helix. The bound DBDs engage the major grooves of successive repeats with the same geometry, placing them on the same face of the DR4 target. Contacts between the RXR DBD and the TR DBD straddle the minor groove of the spacer. Residues from the second zinc molecule of the RXR DBD are positioned at the upstream side of the interface, and interact with residues from the first zinc module and the T region of the TR DBD.

Gene Ontology: positive regulation of thyroid hormone mediated signaling pathway (GO:0002157); positive regulation of transcription from RNA polymerase II promoter (GO:0045944); thyroid hormone binding (GO:0070324); mRNA transcription from RNA polymerase II promoter (GO:0042789); sequence-specific DNA binding (GO:0043565); RNA polymerase II transcription factor complex (GO:0090575); retinoic acid-responsive element binding (GO:0044323); DNA-binding transcription factor activity, RNA polymerase II-specific (GO:0000981)